Interleukin-3 (IL3, UniProt P08700)

Organism: Homo sapiens

Function:
This CSF induces granulocytes, macrophages, mast cells, stem cells, erythroid cells, eosinophils and megakaryocytes